Pathway figure: Topologies of the three networks
Paper: A coherent framework for multiresolution analysis of biological networks with “memory”: Ras pathway, cell cycle, and immune system. Paolo Emilio Barbano, et al. Proc Natl Acad Sci U S A. 2005 May 3;102(18):6245-6250. PMC1088370, F1
Text mining of the figure suggests these Homo sapiens genes: CDH1, CDC20, APC, MB

Caption: Topologies of the three networks. (A) MAPK enzymatic cascade under EGF stimulus. The feedback loop is shown in purple (see the Database of Quantitative Cellular Signaling, available at http://doqcs.ncbs.res.in/~doqcs/?&y=pathwaylist). Only the part that is activated by EGF is analyzed. (B) The cell-cycle system simulated by Tyson and Novak (). At the beginning of the cell cycle (early G1), the levels of both casein kinase I (CKI) and Cdh1, which are responsible for keeping CDK/CycB complexes inactive, are high. As the cell grows, two simultaneous processes occur. First, CycB accumulates gradually in the cell nucleus, although it is still inactivated by CKI. Second, the concentration of starter kinase (SK), responsible for CKI and Cdh1 degradation, slowly rises. In the late G1 phase, the second process accelerates dramatically because of activation of TF, which causes sharp increase in SK levels and elimination of CKI and Cdh1. As soon as the concentration of CKI drops below the concentration of total CycB, active CycB-CDK complexes trigger DNA synthesis. CDK activity persists until the cell enters the M phase. (C) Immune system network. (i) Antigen enters the system and is recognized by B cells and APCs, which internalize it and then present the antigenic peptides in the form of an MHC peptide complex. (ii) T cells recognize and bind to the MHC peptide complex on B cells and APCs. (iii) B cells are stimulated, either directly by T cell binding or indirectly through the bystander effect. Stimulated T cells also divide (not shown). (iv) Stimulated B cells produce plasma cells and memory B cells. (v) Plasma cells produce antibodies, which bind to antigen and lead to its removal.
